# Retinoic acid receptor responder (Tazarotene induced) 1 (gene RARRES1, UniProt Q0P5D6, BMDBP01878)

Organism: Bos taurus
Type: enzyme
General function: Involved in receptor activity

## Associated metabolites
Retinoic acid; 9-cis-Retinoic acid; Retinoyl b-glucuronide; 13-cis-Retinoic acid